Text mining of the figure suggests these Homo sapiens genes: CASC11, TUG1, BMNCR, SNHG15, OSCAR, TREM2, TRAF6, SIRT1, STAT2, STAT1, SYK, BLNK, GAB2, GRB2, XIST, PDCD4, GAS5, IRF8, MAFB, TEAD3, MALAT1, NFATC1, CBL, CTSK, 100187907, MITF, SOCS1, RHOA

Caption: Schematic of the osteoclastogenesis signaling pathway and its lncRNA-induced regulation. The regulatory effect of lncRNAs on miRNAs and their downstream target genes is shown. LncRNAs can directly (solid lines) or indirectly (dashed lines) inhibit key genes involved in osteoclast differentiation
Paper: The Regulatory Role of Long Non-Coding RNAs in the Development and Progression of Osteoporosis. Rogelio F. Jiménez-Ortega, et al. Int J Mol Sci. 2025 May;26(9). PMC12072397, F2
Pathway figure: The osteoclastogenesis signaling pathway and its lncRNA-induced regulation
